# Multiple Mitochondrial Dysfunctions Syndrome
Organism: Homo sapiens
Source: DisGeNet, disease

Members (3):
1. IBA57, ISCA2, NFU1